Pathway figure: The proposed TGFB1 signaling mechanism that promotes EMT
Paper: Cooperation between Snail and LEF-1 Transcription Factors Is Essential for TGF-β1-induced Epithelial-Mesenchymal Transition. Damian Medici, et al. Mol Biol Cell. 2006 Apr;17(4):1871-1879. PMC1415320, F6
Text mining of the figure suggests these Homo sapiens genes: CDH1, CTNNB1, GSK3B, SMAD2, SMAD3, SMAD4

Caption: A schematic representation of the proposed TGF-β1 signaling mechanism that promotes EMT. Early signaling through Ras-Raf-MEK-ERK-AP-1 causes up-regulation in Snail expression. Snail, a well-known repressor of junction proteins, then inhibits expression of claudin-1, claudin-2, and occludin. Snail also provides partial loss of E-cadherin, thus decreasing the level of substrate for β-catenin. Further stabilization of cytoplasmic β-catenin is achieved through PI3K signaling. Molecules downstream of PI3K such as AKT phosphorylate and deactivate p-GSK-3β, which is responsible for degrading both β-catenin and Snail through the ubiquitin proteosome pathway. Smad signaling, controlled through endocytosis of TGF-β receptor complex, promotes transcription of LEF-1, an alternative substrate for β-catenin. On forming β-catenin/LEF-1 complexes, these molecules will then act to transcribe genes that will induce EMT.
